A KEGG ortholog group

## Pathways
  Viral genome structure (map03230)
  Human T-cell leukemia virus 1 infection (map05166)

## Functional classification
  KEGG Orthology (KO) > Brite Hierarchies > Viral protein families > Viral proteins
  Viral proteins > ssRNA-RT viruses > Human T-cell leukemia virus

This ortholog is HTLV envelope transmembrane protein gp21.
KEGG ortholog K24863
Symbol: gp21

## References
  Jinno A et al. Inhibition of cell-free human T-cell leukemia virus type 1 infection at a postbinding step by the synthetic peptide derived from an ectodomain of the gp21  transmembrane glycoprotein. J Virol 73:9683-9 (1999) doi:10.1128/JVI.73.11.9683-9689.1999
